Possible Homo sapiens genes, matched automatically to the figure's text: IAPP, IL6, ATF4, EIF2A, VLDLR, XBP1

Caption: ER stress and the UPR in insulin resistance and diabetes. Insulin resistance and diabetes involve dysregulations in multiple organs, and ER stress participates to all these dysregulations. Excessive dietary FA and glucose induce ER stress in the brain, beta cells of Langerhans islets, myocytes, hepatocytes, and adipocytes. In the brain, this triggers insulin resistance and leptin resistance, with the latter enhancing appetite and thus excessive nutrient intake. In hepatocytes, FA-induced ER stress induces the three branches of the UPR. The PERK arm induces VLDLR and CHOP; the IRE1 arm increases lipogenesis and the CREBH arm enhances neoglucogenesis. In myocytes, this induces the IRE1 arm of the UPR, which deregulates the insulin receptor signaling and thus leads to insulin resistance. In adipocytes, FA and glucose trigger the IRE1 and PERK pathways, which induce, respectively, insulin resistance via JNK induction, and adipokines, TNFα, and IL-6 secretion. These adipokines and cytokines are released into the bloodstream and trigger ER stress in beta cells. FA, IAPP, and insulin overproduction are other triggers of ER stress in this cell type. Consequences of ER stress in beta cell are apoptosis through the PERK/eIF2α/ATF4/CHOP pathway and decreased GSIS via GLUT2 repression. Abbreviations: ERS, ER stress; GSIS, Glucose-Stimulated Insulin Secretion; IR, Insulin Resistance.
Paper: Endoplasmic Reticulum Stress in Metabolic Disorders. Rose Ghemrawi, et al. Cells. 2018 Jun;7(6):63. PMC6025008, F4
Pathway figure: ER stress and the UPR in insulin resistance and diabetes
